Category: Blood vessels
Organism: Homo sapiens
Source: UniProt tissue, tissue

Members (15):
1. AAMP, APELA, CACNA1H, COL17A1, COMP, CRIM1, CXADR, DPP4, LSS, LTF, MAOA, MRGPRX2, NPNT, RTN4, SOD3